Organism: Methylacidiphilum infernorum (isolate V4) (Methylokorus infernorum (strain V4))

Member: Queuine tRNA-ribosyltransferase, gene tgt (Minf_1938), UniProt B3DYE4, EC 2.4.2.29
  7-aminomethyl-7-carbaguanine + guanosine(34) in tRNA = 7-aminomethyl-7-carbaguanosine(34) in tRNA + guanine [RHEA:24104]
  Cofactors: Zn(2+)
  Evidence for the pathway: by sequence model

Pathway: tRNA-queuosine biosynthesis (trna modification) in Methylacidiphilum infernorum (isolate V4) (Methylokorus infernorum (strain V4)).
